Elloramycin biosynthesis, 8-demethyltetracenomycin C => elloramycin A
KEGG module M00784
Class: Pathway modules > Biosynthesis of terpenoids and polyketides > Type II polyketide biosynthesis

Reaction steps
(1) 8-Demethyltetracenomycin C => 8-Demethyl-8-alpha-L-rhamnosyltetracenomycin C. dTDP-L-rhamnose + 8-Demethyltetracenomycin C <=> dTDP + 8-Demethyl-8-alpha-L-rhamnosyltetracenomycin C (R10955, EC 2.4.1.331); catalysed by 8-demethyltetracenomycin C L-rhamnosyltransferase (elmGT, K19566).
(2) 8-Demethyl-8-alpha-L-rhamnosyltetracenomycin C => 8-Demethyl-8-(2-O-methyl-alpha-L-rhamnosyl)tetracenomycin C. S-Adenosyl-L-methionine + 8-Demethyl-8-alpha-L-rhamnosyltetracenomycin C <=> S-Adenosyl-L-homocysteine + 8-Demethyl-8-(2-O-methyl-alpha-L-rhamnosyl)tetracenomycin C (R10956, EC 2.1.1.305); catalysed by 8-demethyl-8-alpha-L-rhamnosyltetracenomycin-C 2'-O-methyltransferase (elmMI, K19567).
(3) 8-Demethyl-8-(2-O-methyl-alpha-L-rhamnosyl)tetracenomycin C => 8-Demethyl-8-(2,3-di-O-methyl-alpha-L-rhamnosyl)tetracenomycin C. S-Adenosyl-L-methionine + 8-Demethyl-8-(2-O-methyl-alpha-L-rhamnosyl)tetracenomycin C <=> S-Adenosyl-L-homocysteine + 8-Demethyl-8-(2,3-di-O-methyl-alpha-L-rhamnosyl)tetracenomycin C (R10957, EC 2.1.1.306); catalysed by 8-demethyl-8-(2-methoxy-alpha-L-rhamnosyl)tetracenomycin-C 3'-O-methyltransferase (elmMII, K19568).
(4) 8-Demethyl-8-(2,3-di-O-methyl-alpha-L-rhamnosyl)tetracenomycin C => 8-Demethyl-8-(2,3,4-tri-O-methyl-alpha-L-rhamnosyl)tetracenomycin C. S-Adenosyl-L-methionine + 8-Demethyl-8-(2,3-di-O-methyl-alpha-L-rhamnosyl)tetracenomycin C <=> S-Adenosyl-L-homocysteine + 8-Demethyl-8-(2,3,4-tri-O-methyl-alpha-L-rhamnosyl)tetracenomycin C (R10958, EC 2.1.1.307); catalysed by 8-demethyl-8-(2,3-dimethoxy-alpha-L-rhamnosyl)tetracenomycin-C 4'-O-methyltransferase (elmMIII, K19569).
(5) 8-Demethyl-8-(2,3,4-tri-O-methyl-alpha-L-rhamnosyl)tetracenomycin C => Elloramycin A. S-Adenosyl-L-methionine + 8-Demethyl-8-(2,3,4-tri-O-methyl-alpha-L-rhamnosyl)tetracenomycin C <=> S-Adenosyl-L-homocysteine + Elloramycin A (R10959, EC 2.1.1.-); catalysed by 8-demethyl-8-(2,3,4-trimethoxy-alpha-L-rhamnosyl)tetracenomycin-C O-methyltransferase (elmD, K19570).

Required orthologs, block by block
(1) 8-demethyltetracenomycin C L-rhamnosyltransferase (elmGT, K19566)
(2) 8-demethyl-8-alpha-L-rhamnosyltetracenomycin-C 2'-O-methyltransferase (elmMI, K19567)
(3) 8-demethyl-8-(2-methoxy-alpha-L-rhamnosyl)tetracenomycin-C 3'-O-methyltransferase (elmMII, K19568)
(4) 8-demethyl-8-(2,3-dimethoxy-alpha-L-rhamnosyl)tetracenomycin-C 4'-O-methyltransferase (elmMIII, K19569)
(5) 8-demethyl-8-(2,3,4-trimethoxy-alpha-L-rhamnosyl)tetracenomycin-C O-methyltransferase (elmD, K19570)

Logical definition
K19566 K19567 K19568 K19569 K19570

Pathways
Biosynthesis of type II polyketide products (map01057)
Metabolic pathways (map01100)
Biosynthesis of secondary metabolites (map01110)
